ZNRF1: innate immunity interactions
Curated in InnateDB. Organism: Homo sapiens.

- ZNRF1 interacts with AARS2 (physical association). anti tag coimmunoprecipitation, epithelial cell, embryonic kidney cell line, PMID 26186194
- ZNRF1 interacts with BHMT (physical association). anti tag coimmunoprecipitation, epithelial cell, embryonic kidney cell line, PMID 26186194
- ZNRF1 interacts with FBXW5 (physical association). anti tag coimmunoprecipitation, epithelial cell, embryonic kidney cell line, PMID 26186194
- ZNRF1 interacts with NCEH1 (physical association). anti tag coimmunoprecipitation, epithelial cell, embryonic kidney cell line, PMID 26186194
- ZNRF1 interacts with NMT1 (physical association). anti tag coimmunoprecipitation, epithelial cell, embryonic kidney cell line, PMID 26186194
- ZNRF1 interacts with NMT2 (physical association). anti tag coimmunoprecipitation, epithelial cell, embryonic kidney cell line, PMID 26186194
- ZNRF1 interacts with TSEN2 (physical association). anti tag coimmunoprecipitation, epithelial cell, embryonic kidney cell line, PMID 26186194
- ZNRF1 interacts with TSEN54 (physical association). anti tag coimmunoprecipitation, epithelial cell, embryonic kidney cell line, PMID 26186194